A model depicting the involvement of InsP and G-protein signaling in flg evoked plant innate immunity
Intracellular Ca2+ is important for flagellin-triggered defense in Arabidopsis and involves inositol polyphosphate signaling. Yi Ma, et al. J Exp Bot. 2017 Jun 15;68(13):3617-3628. PMC5853439, F10

A model depicting the involvement of InsP and G-protein signaling in flg evoked plant innate immunity. PAMPs and Pep bind to plasma membrane localized cognate PRR receptors and triggers cytosolic Ca2+ elevation. In the flg:FLS2 signaling pathway, flg-induced full Ca2+ elevation requires InsP-dependent Ca2+ release from the vacuole. The Ca2+ conducting channel on the tonoplast facilitating this conductance is not known. Additionally, previous findings indicate an extracellular Ca2+ influx mediated by an unidentified plasma membrane Ca2+-conducting channel. G-proteins AGB1 and XLG2 are involved in flg evoked innate immune signaling, in which AGB1 and AGG form the G-protein complex with XLG2, which is also physically associated with FLS2. In contrast, Pep-dependent Ca2+ elevation is primarily sourced from apoplastic Ca2+ that is mediated through a plasma membrane CNGC channel. Molecular mechanisms responsible for Ca2+ elevation induced by another PAMP elf are still unrevealed, but the pathway is different from that induced by either flg or Pep. Although there is specificity for the mechanisms facilitating cytosolic Ca2+ elevation, both PAMP and Pep triggered signaling cascades share similar downstream events such as NO and ROS generation, MPK phosphorylation and defense gene activation, eventually leading to basal defense.
